MIR6130 (Homo sapiens): relations recorded in Comparative Toxicogenomics Database

MIR6130 is affected by decabromodiphenyl ether [PMID 34166751].